MNXR153863: Formation of 2-Hydroxy-3-Methyl-Valerate

Reaction: NADH (MNXM10) + 3-methyl-2-oxopentanoate (MNXM1363844) + 2 H(+) (MNXM1) = (2R,3R)-2-hydroxy-3-methylpentanoic acid (MNXM734626) + NAD(+) (MNXM8)
Mass and charge balanced.

The same reaction in each source database:
- BiGG 2H3MVc (Formation of 2-Hydroxy-3-Methyl-Valerate): Nicotinamide adenine dinucleotide + 2-Hydroxy-3-Methyl-Valerate = (S)-3-Methyl-2-oxopentanoate + H+ + Nicotinamide adenine dinucleotide - reduced
